4-nitrobenzyl chloride
Mus musculus, Comparative Toxicogenomics Database, MeSH C027562

Interactions in context:
- GSTT1 protein affects the metabolism of 4-nitrobenzyl chloride (PMID 9854036)
- GSTT3 protein affects the metabolism of 4-nitrobenzyl chloride (PMID 12038961)
